L-tryptophan degradation I (via anthranilate) (MetaCyc pathway; reactions matched in BKMS-react)

- tryptophan 2,3-dioxygenase (EC 1.13.11.11) [Homo sapiens TDO2; Mus musculus Tdo2]; peptide-tryptophan 2,3-dioxygenase (EC 1.13.11.26); indoleamine 2,3-dioxygenase (EC 1.13.11.52) [Homo sapiens IDO1; Mus musculus Ido1; Saccharomyces cerevisiae S288C BNA2]: L-tryptophan + O2 = N-formyl-L-kynurenine
   note: natural substrates
   ids: KEGG R00678; MetaCyc RXN-8665; SABIO-RK 1058,1060; BRENDA BR37070,BS380639
- arylformamidase (EC 3.5.1.9) [Homo sapiens AFMID; Mus musculus Afmid; Saccharomyces cerevisiae S288C BNA7]: N-formyl-L-kynurenine + H2O = formate + L-kynurenine
   note: natural substrates
   ids: KEGG R01959; MetaCyc ARYLFORMAMIDASE-RXN; SABIO-RK 2006; BRENDA BR22715
- kynureninase (EC 3.7.1.3) [Homo sapiens KYNU; Mus musculus Kynu; Saccharomyces cerevisiae S288C BNA5]: L-kynurenine + H2O = anthranilate + L-alanine
   note: natural substrates
   ids: KEGG R00987; MetaCyc KYNURENINASE-RXN; SABIO-RK 1281; BRENDA BR29549
Gene names in square brackets are Swiss-Prot proteins with that EC number.